Holo-Lys2
KEGG compound C11482
Also called: [Enzyme]-acyl-binding site; [Enzyme]-phosphopantetheine

Properties
- Formula: HSR

Reactions
- alpha-Aminoadipoyl-S-acyl enzyme + NADPH + H+ <=> L-2-Aminoadipate 6-semialdehyde + Holo-Lys2 + NADP+ (R04390, EC 1.2.1.95)
- L-2-Aminoadipate adenylate + Holo-Lys2 <=> alpha-Aminoadipoyl-S-acyl enzyme + AMP (R04863, EC 1.2.1.95)

Comment
- Generic compound in reaction hierarchy

Cross-references
- PubChem: 13652
